Data on one enzyme class from the literature (BRENDA) (part 16 of 28)
Reaction and mechanism in Rattus norvegicus: ATP + a [protein]-(L-serine/L-threonine) = ADP + a [protein]-(L-serine/L-threonine) phosphate (catalytic mechanism and regulation of PKN) [Mukai 2003]; ATP + a [protein]-(L-serine/L-threonine) = ADP + a [protein]-(L-serine/L-threonine) phosphate (active site and activation loop structure and conformation, Lys233, Cys250, Asp368, and Thr386 are important for activity, the substrate binding groove determines the substrate specificity via residues Val318 and Ala448) [Min 2004]
Natural substrates and products in Rattus norvegicus: ATP + S6 protein of the 40s ribosomal subunit -> ADP + phosphorylated S6 protein of the 40s ribosomal subunit (the mitogen-activated protein kinase plays a central role in the control of mRNA translation. It physiologically phosphorylates the S6 protein of the 40s ribosomal subunit in response to mitogenic stimuli and is a downstream component of the rapamycin-sensitive pathway, which includes the 12-kDa FK506 binding protein and includes rapamycin and the 12-kDa FK506 binding protein target 1) [Burnett 1998]; the enzyme is transcriptionally regulated by serum and glucocorticoids in mammary epithelial cells, hormone-regulated protein kinase gene with a functionally defined p53 promoter recognition element [Park 1999, Imaizumi 1994, Webster 1993]; enzyme is induced during ovarian cell differentiation [Park 1999]; SGK is a component of the phosphoinositide 3 (PI 3)-kinase signaling pathway [Park 1999]; induction of sgk gene may be associated with a series of axonal regenerations after brain injury, and in addition, the sgk gene may also play important roles in the development of particular groups of neurons in the postnatal brain [Imaizumi 1994]; the enzyme is highly regulated at the transcriptional level by glucocorticoid hormones [Webster 1993]; enzyme plays a major role in the regulation of lipid metabolism, be involved in the regulation of a wide range of metabolic pathways [Carling 1994]; enzyme is implicated in the control of cell growth and proliferation. Androgenic regulation of CK-2 gene transcription is not an early event related to androgen action, but is substantial in the prereplicative phase of prostatic cell proliferation mediated by androgen. Androgenic stimulation of the mRNA expression for the alpha and beta subunits of CK-2 appears to be differential [Ahmed 1993]; ATP + protein -> ADP + phosphoprotein (enzyme activates the p38 pathway, SPAK may act as a novel mediator of stress-activated signals) [Johnston 2000]; ATP + SR protein -> ADP + ? (implication of KIS in the control of trafficking and/or splicing of RNAs probably through phosphorylation of associated factors) [Maucuer 1997]; WKN1 and WKN4 are involved in regulation of ion transport across diverse epithelia, WKN4 reduces the activity of Na-Cl-cotransporter activity and the potassium channel ROMK by reducing their appearance in the plasma membrane [Wang 2004]; regulation mechanism and biological function of PKN, PKNalpha is involved in insulin-induced actin cytoskeleton reorganization, overview [Mukai 2003]
Natural substrates and products in Rattus norvegicus: isozyme RSK1, i.e. 14-3-3, is regulated by inhibitory binding of 14-3-3beta, a RSK1-binding protein, to Lys49 of the enzyme, Lys49 is also responsible for interaction of RSK1 with Bcr, Raf, and Cbl [Cavet 2003]; ATP + [tau-protein] -> ADP + O-phospho-[tau-protein] (abnormal hyperphosphorylation of tau by GSK-3 is associated with Alzheimer's disease and other tauopathies leading to neuronal degeneration) [Liu 2004]; tau becomes a more favorable substrate for GSK-3 when it is prephosphorylated by PKA in rat brain, inhibition of tau hyperphosphorylation inhibits an associated loss in spatial memory [Liu 2004]; ATP + C/EBPalpha -> ADP + phosphorylated C/EBPalpha [Zhao 2005]; ATP + C/EBPbeta -> ADP + phosphorylated C/EBPbeta [Zhao 2005]; phosphorylation at Ser9 by PKGI and PKGII inhibits the glycogen synthase kinase-3 inducing dephosphorylation of C/EBPbeta, i.e. the CCAAT enhancer-binding protein beta, important in regulation of gene expression during cell proliferation, differentiation, and apoptosis [Zhao 2005]; WNK1 causes a hereditary form of hypertension, pseudohypoaldosteronism type II [Min 2004]; ATP + Akt -> ADP + phosphorylated Akt (CK2 phosphorylates and activates Akt directly) [Chao 2007]; CK2 impairs spatial memory formation through differential cross talk with PI-3 kinase signaling by activation of Akt and inactivation of SGK1 through protein phosphatase 2A [Chao 2007]; ATP + SREBP-1c -> ADP + phospho-SREBP-1c (sterol response element binding protein-1c, phosphorylation of Ser73) [Dong 2016]; ATP + PACSIN 1 protein -> ADP + phospho-PACSIN 1 protein (i.e. casein kinase 2 substrate in neurons 1 protein, casein kinase 2 phosphorylates PACSIN 1 at Ser358, no activity with PACSIN1 mutant S358A. Ser358 is located within the unstructured linker sequence connecting the N-terminal F-BAR domain with the C-terminal SH3 domain) [Schael 2013b]; ATP + protein kinase C -> ADP + phospho-protein kinase C [Schael 2013b]; dynamin is not phosphorylated in the cytosol, and SNAP-47 is not phosphorylated at all [Schael 2013b]
Substrates and products in Rattus norvegicus: interaction between RAC-PK and protein kinase C [Konishi 1994]; ATP + protein -> ADP + phosphoprotein (autophosphorylation) [Konishi 1995, Johnston 2000, Maucuer 1997]; ATP + 3-hydroxy-3-methylglutaryl-CoA reductase -> ADP + phosphorylated 3-hydroxy-3-methylglutaryl-CoA reductase [Carling 1994]; ATP + acetyl-CoA carboxylase -> ADP + phosphorylated acetyl-CoA carboxylase [Carling 1994]; ATP + casein -> ADP + phosphorylated casein [Graves 1993, Zhai 1995]; ATP + DDDDVASLPGLRRR -> ADP + ? [Graves 1993]; ATP + phosvitin -> ADP + ? [Graves 1993, Zhai 1995]; ATP + a protein -> ADP + a phosphoprotein (autophosphorylation when incubated with ATP and Mg2+) [Zhai 1995]; casein + ATP -> phosphorylated casein + ADP [Ahmed 1993, Meisner 1989]; ATP + stathmin -> ADP + phosphorylated stathmin (phosphorylates on Ser) [Maucuer 1997]; ATP + protein -> ADP + a phosphoprotein [Ohta 2000]; ATP + protamine -> ADP + O-phosphoprotamine (preferred substrate) [Inoue 1973]; ATP + protamine -> ADP + O-phosphoprotamine (phosphorylates threonine residues) [Inoue 1973]; ATP + protamine -> ADP + O-phosphoprotamine (phosphorylates serine) [Inoue 1973]; ATP + protamine -> ADP + O-phosphoprotamine (no substrates are acidic proteins, e.g. casein, phosvitin) [Inoue 1973, Langan 1969, Baggio 1970]; ATP + histone f1 -> ? (lysine-rich histone, phosphorylated at a specific serine residue) [Langan 1969]; ATP + histone -> ADP + phosphorylated histone [Wang 2004]; WKN1 and WKN4 perform autophosphorylation [Wang 2004]; ATP + casein -> ADP + phosphorylated casein (substrate of CK1 and CK2) [Bain 2003]; ATP + claudin-4 -> ADP + phosphorylated claudin-4 (recombinant WNK1 or WNK4 with recombinant protein substrate, both expressed in Escherichia coli) [Vitari 2005]; ATP + myelin basic protein -> ADP + phosphorylated myelin basic protein (recombinant WNK1 or WNK4 expressed in Escherichia coli) [Vitari 2005]; ATP + NKCC1-(1-260) -> ADP + phosphorylated NKCC1-(1-260) (i.e. Na+-K+-2Cl- co-transporter-1-(1-260) construct, recombinant WNK1 or WNK4 with recombinant protein substrate, both expressed in Escherichia coli) [Vitari 2005]; ATP + oxidative stress response kinase 1 OSR1 -> ADP + phosphorylated oxidative stress response kinase 1 OSR1 (recombinant WNK1 or WNK4 with recombinant protein substrate, both expressed in Escherichia coli, phosphorylation at Ser325 and Thr185, the latter is required for activation of OSR1) [Vitari 2005]; ATP + STE/SPS1-related proline/alanine-rich kinase SPAK -> ADP + phosphorylated STE/SPS1-related proline/alanine-rich kinase SPAK (recombinant WNK1 or WNK4 with recombinant protein substrate, both expressed in Escherichia coli) [Vitari 2005]
Substrates and products in Rattus norvegicus: WNK1 interacts with OSR1 and SPAK, overview [Vitari 2005]; enzyme performs autophosphorylation, PKN binds several associated proteins via its ACC domain, i.e. RhoA, a small GTPase, which binds to the ACC domain of PKNalpha forming a catalytic active site [Mukai 2003]; ATP + phosphoglycogen synthase peptide 2 -> ADP + phosphorylated phosphoglycogen synthase peptide 2 [Liu 2004]; ATP + [tau-protein] -> ADP + O-phospho-[tau-protein] (phosphorylation by GSK-3 at Ser404, Ser396, Ser198, Ser199, and Ser202) [Liu 2004]; GSK-3 catalyzes tau phosphorylation in the brain, while it performs phosphorylation of glycogen synthase and other proteins in other tissues [Liu 2004]; ATP + C/EBPalpha -> ADP + phosphorylated C/EBPalpha (phosphorylation at consensus sequence (S/T)XXX(S/T) with X representing any amino acid) [Zhao 2005]; ATP + C/EBPbeta -> ADP + phosphorylated C/EBPbeta (phosphorylation at multiple sites, preferably at Thr189 and Ser185, reduced activity with mutants T189A and S185A, mutation of either site appears to impair phosphorylation of neighbouring sites) [Zhao 2005]; ATP + NS5A protein -> ADP + phosphorylated NS5A protein (recombinant NS5A expressed in Sf9 cells, substrate is a hepatitis C virus protein playing a critical role in virus replication and conferring interferon resistance to the virus, the viral protein is phosphorylated by several serine/threonine protein kinases, e.g. casein kinase 1, phosphorylation pattern, overview) [Coito 2004]; ATP + mPer1 -> ADP + phosphorylated mPer1 (CK1epsilon-1) [Takano 2004]; ATP + mPer1 -> ADP + phosphorylated mPer1 (CKIepsilon-3) [Takano 2004]; ATP + synaptotagmin 2 -> ADP + phosphorylated synaptotagmin 2 (WNK1 specific substrate) [Min 2004]; WNK1 performs autophosphorylation at S382 for activation [Min 2004]; ATP + Akt -> ADP + phosphorylated Akt (CK2 phosphorylates and activates Akt directly, phosphorylation at Ser473) [Chao 2007]; CK2 inhibition increases SGK1 phosphorylation at Ser422 [Chao 2007]; ATP + Akt (MBP) -> ADP + phosphorylated-Akt (purified Pak1 can directly phosphorylate Akt only at Ser473, suggesting that Pak1 may be a relevant PDK2 responsible for AKT Ser473 phosphorylation in cardiomyocytes) [Mao 2008]; ATP + myelin basic protein (MBP) -> ADP + phosphorylated-myelin basic protein [Mao 2008]; ATP + SREBP-1c -> ADP + phospho-SREBP-1c (sterol response element binding protein-1c phosphorylation of Ser73) [Dong 2016]; recombinant expression of His6- or HA-tagged full-length substrate SREBP-1c and its loss-of-function mutant S73A and gain-of-function mutant S73D in McA-RH7777 cells, overview. The sequence surrounding serine 73 of rat SREBP-1c resembles a canonical cdc4 phosphodegron (CPD) that is a recognized substrate of the SCFFbw7 ubiquitin ligase [Dong 2016]
Cofactors in Rattus norvegicus: 3-phosphoinositide (enzyme is dependent on) [Stephens 1998]; ATP [Wang 2004, Bain 2003, Vitari 2005, Mukai 2003, Cavet 2003, Liu 2004, Zhao 2005, Coito 2004, Takano 2004, Chao 2007, Dong 2016, Schael 2013b]; ATP (binding site structure involving Lys233) [Min 2004]
Metals and ions in Rattus norvegicus: Ca2+ (N-terminal Ca2+, calmodulin-dependent protein kinase sequence) [Hata 1996]; Mg2+ (autophosphorylation when incubated with ATP and Mg2+) [Zhai 1995]; Mg2+ (requirement) [Inoue 1973]; Mg2+ [Wang 2004, Vitari 2005, Cavet 2003, Liu 2004, Zhao 2005, Coito 2004, Min 2004, Chao 2007]; Mn2+ [Cavet 2003]; Mg2+ (required) [Dong 2016, Schael 2013b]
Activators (+) in Rattus norvegicus: neurabin (by way of its PDZ domain, the neuronal-specific neurabin may target p70(S6k) to nerve terminals) [Burnett 1998]; transcriptionally regulated by serum and glucocorticoids in mammary epithelial cells [Park 1999]; 5'-AMP (stimulates) [Stapleton 1996]; 5'-AMP activates [Gao 1995]; heparin (with the peptide substrate DDDDVASLPGLRRR, 4-5fold activation of recombinant casein kinase I delta, half-maximal activation at 0.0095 mg/ml. A truncated form of casein kinase I delta, lacking the COOH-terminal 111 amino acids, is no longer activated by heparin) [Graves 1993]; heparin (activation with peptide substrate) [Zhai 1995]; the enzyme is directly activated by GTP-Rac1 or GTP-Cdc42 [Manser 1995]; 3',5'-AMP (not) [Inoue 1973]; 3',5'-AMP (i.e. cAMP, activation) [Langan 1969, Baggio 1970]; WKN4 needs to be activated for activity [Wang 2004]; arachidonic acid (activates in vitro, binds at the autoinhibitory site at the C-terminus) [Mukai 2003]; cardiolipin (activates isozyme PKNalpha) [Mukai 2003]; lysophosphatidic acid (activates isozyme PKNalpha) [Mukai 2003]; lysophosphatidylinositol (activates isozyme PKNalpha) [Mukai 2003]; no activation by calcium/phosphatidylserine/diolein, phosphorylation of PKN is required for full activation [Mukai 2003]; phosphatidylinositol 3,4,5-trisphosphate (activates isozyme PKNalpha) [Mukai 2003]; phosphatidylinositol 4,5-bisphosphate (activates isozyme PKNalpha) [Mukai 2003]; RhoA (small GTPase, binds to the ACC domain and activates isozymes PKNalpha and PRK2/PKNgamma/PAK-2) [Mukai 2003]; RSK1 stimulation by EGF via CREB, a cAMP-response element-binding protein, autophosphorylation at Ser363 and Ser380 of RSK1 and membrane translocation are required for full RSK1 activation [Cavet 2003]; tau becomes a more favorable substrate for GSK-3 when it is prephosphorylated by PKA in rat brain [Liu 2004]; activation loop structure and conformation, WNK1 performs autophosphorylation at S382 for activation [Min 2004]; beta-adrenergic agonist isopreterenol [Mao 2008]; endothelin-1 [Mao 2008]; Insulin [Mao 2008, Kanan 2010]; insulin-like growth factor 1 [Mao 2008]; phenylephrine [Mao 2008]; phorbol 12-myristate 13-acetate [Mao 2008]; platelet-derived growth factor [Mao 2008]; brain-derived neurotrophic factor (BDNF) [Schael 2013b]; inositol 6-phosphate (specifically induces PACSIN 1 phosphorylation) [Schael 2013b]
Inhibitors (-) in Rattus norvegicus: CKI-7 (half-maximally at 0.0112 mM) [Graves 1993]; heparin (inhibition of recombinant casein kinase I delta when phosvitin is the substrate) [Graves 1993]; heparin (inhibition with casein and phosvitin as substrate) [Zhai 1995]; no inhibition by cAMP [Inoue 1973]; WKN4 possesses an autoinhibitory domain, residues 444-518, the isolated autoinhibitory domainin 1-443 inhibits WKN1 [Wang 2004]; alsterpaullone (weak inhibition of CK1, inhibition of CK2, and slightly of MAPKAP-K1a) [Bain 2003]; indirubin-3'-monoxime (inhibition of CK1 and MAPKAP-K1a) [Bain 2003]; kenpaullone (slight inhibition of MAPKAP-K1a) [Bain 2003]; purvalanol (slight inhibition of CK1 and MAPKAP-K1a) [Bain 2003]; roscovitine (inhibition of CK1 and MAPKAP-K1a) [Bain 2003]; PKN possesses an autoinhibitory site at the C-terminal C2 domain, which also binds activating arachidonic acid [Mukai 2003]; 14-3-3beta (a p90 ribosomal S6 kinase isoform 1-binding protein that negatively regulates RSK1 kinase activity, interaction via Lys49 of 14-3-3beta and S154 of phosphorylated RSK1, phosphorylation of RSK1 is required for interaction, no binding of mutant 14-3-3beta K49Q or K49A) [Cavet 2003]; lithium [Zhao 2005]; phosphorylation at Ser9 by PKGI and PKGII inhibits the glycogen synthase kinase 3 [Zhao 2005]; fostriecin (protein phosphatase 2A inhibitor fostriecin reverses the memory-impairing effect of CK2alphaWT, it also reverses the effect of CK2alphaWT in decreasing SGK1 phosphorylation) [Chao 2007]; LY294002 (PI3K inhibitor) [Mao 2008]; wortmanin (PI3K inhibitor) [Mao 2008]; Wortmannin (a specific PI3K inhibitor) [Sahu 2013]
Function in Rattus norvegicus: malfunction (inhibition of Akt activity results in the significant activation of PHLPP activity compared to insulin-treated conditions. Knocking down Akt1 does not affect photoreceptors during light stress) [Kanan 2010]; physiological function (Akt is an important kinase that is activated by a variety of growth factors and insulin. The insulin receptor-activated phosphoinositide 3-kinase/Akt pathway and serine/threonine kinase Akt activation controls the activity of retinal serine/threonine phosphatases, PHLPP and PHLPPL, which themselves regulate the dephosphorylation of Akt isoforms, location of PHLPPL in rod photoreceptors and absence of PHLPP from rods. PHLPPL activity is regulated by all three Akt isoforms) [Kanan 2010]; malfunction (administration of wortmannin completely reversed the stimulatory effect of leptin on PDE3B activity in the hypothalamus) [Sahu 2013]; metabolism (leptin action through its receptor involves various pathways including the signal transducer and activator of transcription (STAT3), phosphatidylinositol 3-kinase(PI3K), and phosphodiesterase 3B (PDE3B)-cAMP signaling in the CNS and peripheral tissues. In the hypothalamus, leptin stimulates STAT3 activation, and induces PI3K and PDE3B activities, among others) [Sahu 2013]; physiological function (phosphatidylinositol 3-kinase is an upstream regulator of PDE3B in non-neuronal tissues, but it also is an upstream regulator of the phosphodiesterase 3B pathway of leptin signalling that may not involve activation of Akt/protein kinase B in the rat hypothalamus. In adipocytes, insulin stimulates MAPK, p70S6 kinase and Akt through wortmannin sensitive mechanisms, i.e., PI3K mechanism, but the PDE3B activation by insulin is due to PKB phosphorylation, suggesting the role of PI3K-Akt-PDE3B pathway in insulin signaling) [Sahu 2013]; malfunction (inhibition or knockdown of GSK-3 differentially regulates the turnover of wild-type and S73A SREBP-1c proteins) [Dong 2016]; physiological function (glycogen synthase kinase-3-mediated phosphorylation of serine 73 targets sterol response element binding protein-1c (SREBP-1c) for ubiquitination and proteasomal degradation. Also phospho-mimetic mutation of serine 73 targets SREBP-1c for proteasomal degradation. Constitutive phosphorylation at serine 73 (as is the case for the S73D mutant of SREBP-1c) results in reduced affinity of the pSREBPSCAP complex in the endoplasmic reticulum. The S73D pSREBP-1c mutant becomes free and is targeted for rapid proteasomal degradation) [Dong 2016]
Function in Rattus norvegicus: physiological function (CK2-mediated phosphorylation regulates PACSIN 1 function, in vivo relevance of PACSIN 1 phosphorylation in neurons, overview. The majority of vesicle-associated, but not cytosolic, PACSIN 1 is enriched in the phosphoprotein fractions. PACSIN 1 Llpid association is not affected by Ser358 phosphorylation. CK2 phosphorylation of PACSIN 1 leads to a dissociation of the complex upon brain-derived neurotrophic factor, BDNF, treatment and induces Rac1-dependent spine formation in dendrites of hippocampal neurons. Upon BDNF signaling PACSIN 1 is phosphorylated by CK2 which is essential for spine formation. PACSIN 1 phosphorylation disrupts the PACSIN 1-NADRIN-Rac1 complex, which is essential for Rac1 hydrolysis and may explain the loss of spines in the presence of the PACSIN 1 mutant S358A) [Schael 2013b]
Expression in Rattus norvegicus: up-regulated (leptin induces the enzyme in the hypothalamus) [Sahu 2013]
Localisation in Rattus norvegicus: treatment of rat mammary tumor cells with serum causes hyperphosphorylation of endogenous SGK, and a promoted translocation to the nucleus [Park 1999]; membrane (membrane-associated protein, synaptic plasma membranes) [Hata 1996]; cytoplasm (full-length SPAK is expressed in the cytoplasm in transfected cells) [Johnston 2000]; nucleus (in a mutant corresponding to caspase-cleaved SPAK the enzyme is expressed predominantly in the nucleus) [Johnston 2000]; cytoskeleton (Triton X-100-insoluble) [Ushiro 1998]; cytosol [Ushiro 1998, Inoue 1973, Baggio 1970, Mukai 2003]; soluble [Inoue 1973, Baggio 1970]; membrane (postnuclear fraction) [Mukai 2003]; cytoplasm [Cavet 2003, Schael 2013b]; plasma membrane (membrane translocation is required for full RSK1 activation) [Cavet 2003]; microtubule [Liu 2004]; cytoplasm (CK1epsilon-1) [Takano 2004]; nucleus (SAST124 is specifically localized in the nuclei of cerebellar granule neurons) [Yano 2003]; photoreceptor inner segment (mainly) [Kanan 2010]; photoreceptor outer segment membrane (rod photoreceptors express all three Akt isoforms) [Kanan 2010]; membrane [Schael 2013b]
Source tissue in Rattus norvegicus: brain [Nunoue 1995, Konishi 1995, Stapleton 1996, Hata 1996, Zhai 1995, Manser 1995, Manser 1994, Inoue 1973, Liu 2004, Yano 2003, Chao 2007, Sahu 2013, Schael 2013b]; liver [Kozma 1990, Stapleton 1996, Zhai 1995, Langan 1969, Baggio 1970, Dong 2016]; hepatoma cell [Banerjee 1990]; testis [Konishi 1994, Graves 1993, Zhai 1995, Mukai 2003]; embryo (embryo kidney 293 cells) [Park 1999]; mature ovarian follicle [Richards 1995]; brain (the cells which strongly express the sgk gene are in the deep layers of the cortex and in the corpus callosum. It is likely that the sgk transcript is expressed by oligodendrocytes after brain injury. Neurons in layers I and II of the cortex, lateroposterior and laterodorsal thalamic nucleus, and ventral posterolateral and posteromedial thalamic nucleus strongly express sgk mRNA at postnatal day 1 and day 7, but these neurons show no expression in fetal or adult brain. Induction of sgk gene may be associated with a series of axonal regenerations after brain injury, and in addition, the sgk gene may also play important roles in the development of particular groups of neurons in the postnatal brain) [Imaizumi 1994]; cell culture (Con8.hd6 rat mammary tumor cell line) [Webster 1993]; lung (high activity) [Webster 1993]; ovary (high activity) [Webster 1993]; thymus (high activity) [Webster 1993]; heart [Stapleton 1996, Zhai 1995]; kidney [Stapleton 1996, Zhai 1995]; lung [Stapleton 1996, Zhai 1995]; muscle [Zhai 1995]; prostate gland ventral lobe [Ahmed 1993]; brain (preferentially expressed in brain and pancreas) [Johnston 2000]; pancreas (preferentially expressed in brain and pancreas) [Johnston 2000]; pancreatic beta cell line [Johnston 2000]; embryo (by embryonic day 15, the transcript is localized to cells that will eventually become exocrine in nature, high levels of expression in the choroid plexus, the developing myocardium, kidney, CNS, dorsal root ganglia, and testes) [Miao 2000]; pancreas [Miao 2000]; brain (epithelial cells of brain) [Ushiro 1998]; choroid plexus [Ushiro 1998]; epithelium (transporting epithelial cells of brain) [Ushiro 1998]; kidney (distal tubule and collecting duct) [Ushiro 1998]; activity is negligible in liver and skeletal muscle [Ushiro 1998]; neuron [Ushiro 1998]; salivary gland [Ushiro 1998]; stomach (parietal cells) [Ushiro 1998]; zona glomerulosa [Ushiro 1998]; adipose tissue (very low expression level of WNK1) [Vitari 2005]; brain (very low expression level of WNK1) [Vitari 2005]

Enzyme: EC 2.7.11.1: non-specific serine/threonine protein kinase.
Protein in Rattus norvegicus: Limk1 (P53669) [Nunoue 1995]; Wee1 (Q63802) [O'Donovan 2002]; Pdpk1 (O55173) [Stephens 1998]; Rps6kb1 (P67999) [Burnett 1998, Kozma 1990, Harmann 1990, Banerjee 1990]; Akt1 (P47196), Akt2 (P47197) [Konishi 1994]; Sgk1 (Q06226) [Park 1999, Richards 1995, Imaizumi 1994, Webster 1993]; Akt3 (Q63484) [Konishi 1995]; Rps6ka1 (Q63531) [Grove 1993]; Dclk1 (O08875) [Hevroni 1998]; Prkaa1 (P54645) [Stapleton 1996, Stapleton 1994]; Prkaa2 (Q09137) [Gao 1995, Carling 1994]; Cask (Q62915) [Hata 1996]; Csnk1a1 (P97633) [Zhang 1996a]; Csnk1d (Q06486) [Graves 1993, Longenecker 1996]; Csnk1g1 (Q62761), Csnk1g2 (Q62762), Csnk1g3 (Q62763) [Zhai 1995]; Csnk2a1 (P19139) (alpha-chain) [Ahmed 1993, Meisner 1989]; Stk39 (O88506) [Johnston 2000, Miao 2000, Ushiro 1998]; Pak1 (P35465), Pak3 (Q62829) [Manser 1995]; Pak1 (P35465) [Manser 1994, Mao 2008]; Uhmk1 (Q63285) [Maucuer 1997, Alam 1996]; Stk16 (P57760) [Ohta 2000]; Wistar albino [Inoue 1973]; studied in [Langan 1969, Baggio 1970, Wang 2004, Bain 2003, Vitari 2005, Liu 2004, Zhao 2005, Coito 2004, Min 2004, Rafacho 2008, Kanan 2010, Sahu 2013]; at least 3 different isozymes PKNalpha/PKN-1/PAK-1, PKNbeta, and PRK2/PKNgamma/PAK-2 [Mukai 2003]; isozyme RSK1, i.e. p90 ribosomal S6 kinase or 14-3-3 [Cavet 2003]; Csnk1e (Q99PS2), Csnk1e (Q9JJ75), Csnk1e (Q9JJ76) (Csnk1e (Q99PS2): splicing form CKIepsilon-2; male adult Wistar rats, 3 splicing forms CKIepsilon-1 - CKIepsilon-3; Csnk1e (Q9JJ75): splicing form CKIepsilon-3; male adult Wistar rats, 3 splicing forms CKIepsilon-1 - CKIepsilon-3; Csnk1e (Q9JJ76): male adult Wistar rats, 3 splicing forms CK1epsilon-1 - CK1epsilon-3) [Takano 2004]; male Wistar rats, SAST124, a splice variant of SAST [Yano 2003]; male Sprague Dawley rats, gene CK2alpha [Chao 2007]; Gsk3b (P18266) [Dong 2016]; Csnk2a1 (P19139) [Schael 2013b]

References:
[Nunoue 1995] Nunoue, K.; Ohashi, K.; Okano, I.; Mizuno, K. LIMK-1 and LIMK-2, two members of a LIM motif-containing protein kinase family (1995), Oncogene, 11, 701-710.
[O'Donovan 2002] O'Donovan, C.; Martin, M.J.; Gattiker, A.; Gasteiger, E.; Bairoch, A.; Apweiler, R. High quality protein knowledge resources: Swiss-Prot and TrEMBL (2002), Brief. Bioinform., 2, 275-284.
[Stephens 1998] Stephens, L.; Anderson, K.; Stokoe, D.; Erdjument-Bromage, H.; Painter, G.F.; et al. Protein kinase B kinases that mediate phosphatidylinositol 3,4,5-trisphosphate-dependent activation of protein kinase B (1998), Science, 279, 710-714.
[Burnett 1998] Burnett, P.E.; Blackshaw, S.; Lai, M.M.; Qureshi, I.A.; Burnett, A.F.; Sabatini, D.M.; Snyder, S.H. Neurabin is a synaptic protein linking p70 S6 kinase and the neuronal cytoskeleton (1998), Proc. Natl. Acad. Sci. USA, 95, 8351-8356.
[Kozma 1990] Kozma, S.C.; Ferrari, S.; Bassand, P.; Siegmann, M.; Totty, N.; Thomas, G. Cloning of the mitogen-activated S6 kinase from rat liver reveals an enzyme of the second messenger subfamily (1990), Proc. Natl. Acad. Sci. USA, 87, 7365-7369.
[Harmann 1990] Harmann, B.; Kilimann, M.W. cDNA encoding a 59 kDa homolog of ribosomal protein S6 kinase from rabbit liver (1990), FEBS Lett., 273, 248-252.
[Banerjee 1990] Banerjee, P.; Ahmad, M.F.; Grove, J.R.; Kozlosky, C.; Price, D.J.; Avruch, J. Molecular structure of a major insulin/mitogen-activated 70-kDa S6 protein kinase (1990), Proc. Natl. Acad. Sci. USA, 87, 8550-8554.
[Konishi 1994] Konishi, H.; Shinomura, T.; Kuroda, S.; Ono, Y.; Kikkawa, U. Molecular cloning of rat RAC protein kinase alpha and beta and their association with protein kinase C zeta (1994), Biochem. Biophys. Res. Commun., 205, 817-825.
[Park 1999] Park, J.; Leong, M.L.; Buse, P.; Maiyar, A.C.; Firestone, G.L.; Hemmings, B.A. Serum and glucocorticoid-inducible kinase (SGK) is a target of the PI 3-kinase-stimulated signaling pathway (1999), EMBO J., 18, 3024-3033.
[Richards 1995] Richards, J.S.; Fitzpatrick, S.L.; Clemens, J.W.; Morris, J.K.; Alliston, T.; Sirois, J. Ovarian cell differentiation: a cascade of multiple hormones, cellular signals, and regulated genes (1995), Recent Prog. Horm. Res., 50, 223-254.
[Imaizumi 1994] Imaizumi, K.; Tsuda, M.; Wanaka, A.; Tohyama, M.; Takagi, T. Differential expression of sgk mRNA, a member of the Ser/Thr protein kinase gene family, in rat brain after CNS injury (1994), Brain Res. Mol. Brain Res., 26, 189-196.
[Webster 1993] Webster, M.K.; Goya, L.; Ge, Y.; Maiyar, A.C.; Firestone, G.L. Characterization of sgk, a novel member of the serine/threonine protein kinase gene family which is transcriptionally induced by glucocorticoids and serum (1993), Mol. Cell. Biol., 13, 2031-2040.
[Konishi 1995] Konishi, H.; Kuroda, S.; Tanaka, M.; Matsuzaki, H.; Ono, Y.; Kameyama, K.; Haga, T.; Kikkawa, U. Molecular cloning and characterization of a new member of the RAC protein kinase family: association of the pleckstrin homology domain of three types of RAC protein kinase with protein kinase C subspecies and beta gamma subunits of G proteins (1995), Biochem. Biophys. Res. Commun., 216, 526-534.
[Grove 1993] Grove, J.R.; Price, D.J.; Banerjee, P.; Balasubramanyam, A.; Ahmad, M.F.; Avruch, J. Regulation of an epitope-tagged recombinant Rsk-1 S6 kinase by phorbol ester and erk/MAP kinase (1993), Biochemistry, 32, 7727-7738.
[Hevroni 1998] Hevroni, D.; Rattner, A.; Bundman, M.; et al. Hippocampal plasticity involves extensive gene induction and multiple cellular mechanisms (1998), J. Mol. Neurosci., 10, 75-98.
[Stapleton 1996] Stapleton, D.; Mitchelhill, K.I.; Gao, G.; Widmer, J.; Michell, B.J.; Teh, T.; House, C.M.; Fernandez, C.S.; Cox, T.; Witters, L.A.; Kemp, B.E. Mammalian AMP-activated protein kinase subfamily (1996), J. Biol. Chem., 271, 611-614.
[Stapleton 1994] Stapleton, D.; Gao, G.; Michell, B.J.; Widmer, J.; Mitchelhill, K.; Teh, T.; House, C.M.; Witters, L.A.; Kemp, B.E. Mammalian 5'-AMP-activated protein kinase non-catalytic subunits are homologs of proteins that interact with yeast Snf1 protein kinase (1994), J. Biol. Chem., 269, 29343-29346.
[Gao 1995] Gao, G.; Widmer, J.; Stapleton, D.; Teh, T.; Cox, T.; Kemp, B.E.; Witters, L.A. Catalytic subunits of the porcine and rat 5'-AMP-activated protein kinase are members of the SNF1 protein kinase family (1995), Biochim. Biophys. Acta, 1266, 73-82.
[Carling 1994] Carling, D.; Aguan, K.; Woods, A.; Verhoeven, A.J.; Beri, R.K.; Brennan, C.H.; Sidebottom, C.; Davison, M.D.; Scott, J. Mammalian AMP-activated protein kinase is homologous to yeast and plant protein kinases involved in the regulation of carbon metabolism (1994), J. Biol. Chem., 269, 11442-11448.
[Hata 1996] Hata, Y.; Butz, S.; Sudhof, T.C. CASK: a novel dlg/PSD95 homolog with an N-terminal calmodulin-dependent protein kinase domain identified by interaction with neurexins (1996), J. Neurosci., 16, 2488-2494.
[Zhang 1996a] Zhang, J.; Gross, S.D.; Schroeder, M.D.; Anderson, R.A. Casein kinase I alpha and alpha L: alternative splicing-generated kinases exhibit different catalytic properties (1996), Biochemistry, 35, 16319-16327.
[Graves 1993] Graves, P.R.; Haas, D.W.; Hagedorn, C.H.; DePaoli-Roach, A.A.; Roach, P.J. Molecular cloning, expression, and characterization of a 49-kilodalton casein kinase I isoform from rat testis (1993), J. Biol. Chem., 268, 6394-6401.
[Longenecker 1996] Longenecker, K.L.; Roach, P.J.; Hurley, T.D. Three-dimensional structure of mammalian casein kinase I: molecular basis for phosphate recognition (1996), J. Mol. Biol., 257, 618-631.
[Zhai 1995] Zhai, L.; Graves, P.R.; Robinson, L.C.; Italiano, M.; Culbertson, M.R.; Rowles, J.; Cobb, M.H.; DePaoli-Roach, A.A.; Roach, P.J. Casein kinase I gamma subfamily. Molecular cloning, expression, and characterization of three mammalian isoforms and complementation of defects in the Saccharomyces cerevisiae YCK genes (1995), J. Biol. Chem., 270, 12717-12724.
[Ahmed 1993] Ahmed, K.; Davis, A.; Hanten, J.; Lambert, D.; McIvor, R.S.; Goueli, S.A. Cloning of cDNAs encoding the alpha and beta subunits of rat casein kinase 2 (CK-2): investigation of molecular regulation of CK-2 by androgens in rat ventral prostate (1993), Cell. Mol. Biol. Res., 39, 451-462.
[Meisner 1989] Meisner, H.; Heller-Harrison, R.; Buxton, J.; Czech, M.P. Molecular cloning of the human casein kinase II alpha subunit (1989), Biochemistry, 28, 4072-4076.
[Johnston 2000] Johnston, A.M.; Naselli, G.; Gonez, L.J.; Martin, R.M.; Harrison, L.C.; DeAizpurua, H.J. SPAK, a STE20/SPS1-related kinase that activates the p38 pathway (2000), Oncogene, 19, 4290-4297.
[Miao 2000] Miao, N.; Fung, B.; Sanchez, R.; Lydon, J.; Barker, D.; Pang, K. Isolation and expression of PASK, a serine/threonine kinase, during rat embryonic development, with special emphasis on the pancreas (2000), J. Histochem. Cytochem., 48, 1391-1400.
[Ushiro 1998] Ushiro, H.; Tsutsumi, T.; Suzuki, K.; Kayahara, T.; Nakano, K. Molecular cloning and characterization of a novel Ste20-related protein kinase enriched in neurons and transporting epithelia (1998), Arch. Biochem. Biophys., 355, 233-240.
[Manser 1995] Manser, E.; Chong, C.; Zhao, Z.S.; Leung, T.; Michael, G.; Hall, C.; Lim, L. Molecular cloning of a new member of the p21-Cdc42/Rac-activated kinase (PAK) family (1995), J. Biol. Chem., 270, 25070-25078.
[Manser 1994] Manser, E.; Leung, T.; Salihuddin, H.; Zhao, Z.S.; Lim, L. A brain serine/threonine protein kinase activated by Cdc42 and Rac1 (1994), Nature, 367, 40-46.
[Maucuer 1997] Maucuer, A.; Ozon, S.; Manceau, V.; Gavet, O.; Lawler, S.; Curmi, P.; Sobel, A. KIS is a protein kinase with an RNA recognition motif (1997), J. Biol. Chem., 272, 23151-23156.
[Alam 1996] Alam, M.R.; Caldwell, B.D.; Johnson, R.C.; Darlington, D.N.; Mains, R.E.; Eipper, B.A. Novel proteins that interact with the COOH-terminal cytosolic routing determinants of an integral membrane peptide-processing enzyme (1996), J. Biol. Chem., 271, 28636-28640.
[Ohta 2000] Ohta, S.; Takeuchi, M.; Deguchi, M.; Tsuji, T.; Gahara, Y.; Nagata, K. A novel transcriptional factor with Ser/Thr kinase activity involved in the transforming growth factor (TGF)-beta signalling pathway (2000), Biochem. J., 350, 395-404.
[Inoue 1973] Inoue, Y.; Yamamura, H.; Nishizuka, Y. Protamine kinase independent of adenosine 3,5-monophosphate from rat brain cytosol (1973), Biochem. Biophys. Res. Commun., 50, 228-236.
[Langan 1969] Langan, T.A. Action of adenosine 3,5-monophosphate-dependent histone kinase in vivo (1969), J. Biol. Chem., 244, 5763-5765.
[Baggio 1970] Baggio, B.; Pinna, L.A.; Moret, V.; Siliprandi, N. A simple procedure for the purification of rat liver phosvitin kinase (1970), Biochim. Biophys. Acta, 207, 515-517.
[Wang 2004] Wang, Z.; Yang, C.L.; Ellison, D.H. Comparison of WNK4 and WNK1 kinase and inhibiting activities (2004), Biochem. Biophys. Res. Commun., 317, 939-944.
[Bain 2003] Bain, J.; McLauchlan, H.; Elliott, M.; Cohen, P. The specificities of protein kinase inhibitors: an update (2003), Biochem. J., 371, 199-204.
[Vitari 2005] Vitari, A.C.; Deak, M.; Morrice, N.A.; Alessi, D.R. The WNK1 and WNK4 protein kinases that are mutated in Gordon's hypertension syndrome phosphorylate and activate SPAK and OSR1 protein kinases (2005), Biochem. J., 391, 17-24.
[Mukai 2003] Mukai, H. The structure and function of PKN, a protein kinase having a catalytic domain homologous to that of PKC (2003), J. Biochem., 133, 17-27.
[Cavet 2003] Cavet, M.E.; Lehoux, S.; Berk, B.C. 14-3-3beta is a p90 ribosomal S6 kinase (RSK) isoform 1-binding protein that negatively regulates RSK kinase activity (2003), J. Biol. Chem., 278, 18376-18383.
[Liu 2004] Liu, S.J.; Zhang, J.Y.; Li, H.L.; Fang, Z.Y.; Wang, Q.; Deng, H.M.; Gong, C.X.; Grundke-Iqbal, I.; Iqbal, K.; Wang, J.Z. Tau becomes a more favorable substrate for GSK-3 when it is prephosphorylated by PKA in rat brain (2004), J. Biol. Chem., 279, 50078-50088.
[Zhao 2005] Zhao, X.; Zhuang, S.; Chen, Y.; Boss, G.R.; Pilz, R.B. Cyclic GMP-dependent protein kinase regulates CCAAT enhancer-binding protein beta functions through inhibition of glycogen synthase kinase-3 (2005), J. Biol. Chem., 280, 32683-32692.
[Coito 2004] Coito, C.; Diamond, D.L.; Neddermann, P.; Korth, M.J.; Katze, M.G. High-throughput screening of the yeast kinome: identification of human serine/threonine protein kinases that phosphorylate the hepatitis C virus NS5A protein (2004), J. Virol., 78, 3502-3513.
[Takano 2004] Takano, A.; Hoe, H.S.; Isojima, Y.; Nagai, K. Analysis of the expression, localization and activity of rat casein kinase 1epsilon-3 (2004), NeuroReport, 15, 1461-1464.
[Yano 2003] Yano, R.; Yap, C.C.; Yamazaki, Y.; Muto, Y.; Kishida, H.; Okada, D.; Hashikawa, T. Sast124, a novel splice variant of syntrophin-associated serine/threonine kinase (SAST), is specifically localized in the restricted brain regions (2003), Neuroscience, 117, 373-381.
[Min 2004] Min, X.; Lee, B.H.; Cobb, M.H.; Goldsmith, E.J. Crystal structure of the kinase domain of WNK1, a kinase that causes a hereditary form of hypertension (2004), Structure, 12, 1303-1311.
[Chao 2007] Chao, C.C.; Ma, Y.L.; Lee, E.H. Protein kinase CK2 impairs spatial memory formation through differential cross talk with PI-3 kinase signaling: activation of Akt and inactivation of SGK1 (2007), J. Neurosci., 27, 6243-6248.
[Rafacho 2008] Rafacho, A.; Ribeiro, D.L.; Boschero, A.C.; Taboga, S.R.; Bosqueiro, J.R. Increased pancreatic islet mass is accompanied by activation of the insulin receptor substrate-2/serine-threonine kinase pathway and augmented cyclin D2 protein levels in insulin-resistant rats (2008), Int. J. Exp. Pathol., 89, 264-275.
[Mao 2008] Mao, K.; Kobayashi, S.; Jaffer, Z.M.; Huang, Y.; Volden, P.; Chernoff, J.; Liang, Q. Regulation of Akt/PKB activity by P21-activated kinase in cardiomyocytes (2008), J. Mol. Cell. Cardiol., 44, 429-434.
[Kanan 2010] Kanan, Y.; Matsumoto, H.; Song, H.; Sokolov, M.; Anderson, R.; Rajala, R. Serine/threonine kinase Akt activation regulates the activity of retinal serine/threonine phosphatases, PHLPP and PHLPPL (2010), J. Neurochem., 113, 477-488.
[Sahu 2013] Sahu, A.; Koshinaka, K.; Sahu, M. Phosphatidylinositol 3-kinase is an upstream regulator of the phosphodiesterase 3B pathway of leptin signalling that may not involve activation of Akt in the rat hypothalamus (2013), J. Neuroendocrinol., 25, 168-179.
[Dong 2016] Dong, Q.; Giorgianni, F.; Beranova-Giorgianni, S.; Deng, X.; OMeally, R.; Bridges, D.; Park, E.; Cole, R.; Elam, M.; Raghow, R. Glycogen synthase kinase-3-mediated phosphorylation of serine 73 targets sterol response element binding protein-1c (SREBP-1c) for proteasomal degradation (2016), Biosci. Rep., 36, e00284 .
[Schael 2013b] Schael, S.; Nuechel, J.; Mueller, S.; Petermann, P.; Kormann, J.; Perez-Otano, I.; Martinez, S.; Paulsson, M.; Plomann, M. Casein kinase 2 phosphorylation of protein kinase C and casein kinase 2 substrate in neurons (PACSIN) 1 protein regulates neuronal spine formation (2013), J. Biol. Chem., 288, 9303-9312 .